Reaction: UDPglucuronate + 16alpha-Hydroxyprogesterone <-> UDP + 16alpha-Hydroxyprogesterone glucuronide (SABIO-RK)

Homo sapiens: glucuronosyltransferase (EC 2.4.1.17).
  16alpha-Hydroxyprogesterone + UDPglucuronate => UDP + 16alpha-Hydroxyprogesterone glucuronide; rate law Biphasic; pH 7.4, 37 °C; Km(16alpha-Hydroxyprogesterone) 0.00013 ± 0.000103 M, concentration(unknown compound) 0.4 mg/ml, Vmax 8.167e-10 ± 4.833e-10 mol s^-1 g^-1, concentration(UDPglucuronate) 0.005 M, Vmax 1.883e-09 ± 7.667e-10 mol s^-1 g^-1, Km(16alpha-Hydroxyprogesterone) 4e-06 ± 1.5e-06 M, concentration(16alpha-Hydroxyprogesterone) 1e-06 to 0.0002 M
  16alpha-Hydroxyprogesterone + UDPglucuronate => UDP + 16alpha-Hydroxyprogesterone glucuronide; rate law Michaelis-Menten; recombinant; pH 7.4, 37 °C; concentration(UDPglucuronate) 0.005 M, Km(16alpha-Hydroxyprogesterone) 7.3e-05 ± 7e-06 M, concentration(16alpha-Hydroxyprogesterone) 1e-05 to 0.00025 M, concentration(unknown compound) 1 mg/ml, Vmax 2.5e-11 ± 1.167e-11 mol s^-1 g^-1
  16alpha-Hydroxyprogesterone + UDPglucuronate => UDP + 16alpha-Hydroxyprogesterone glucuronide; rate law Michaelis-Menten; recombinant; pH 7.4, 37 °C; concentration(unknown compound) 1 mg/ml, concentration(16alpha-Hydroxyprogesterone) 1e-05 to 0.00025 M, Vmax 1.433e-10 ± 3.333e-12 mol s^-1 g^-1, Km(16alpha-Hydroxyprogesterone) 0.000211 ± 6e-06 M, concentration(UDPglucuronate) 0.005 M
  16alpha-Hydroxyprogesterone + UDPglucuronate => 16alpha-Hydroxyprogesterone glucuronide + UDP; rate law Michaelis-Menten; recombinant; pH 7.4, 37 °C; Km(16alpha-Hydroxyprogesterone) 3e-06 ± 1e-07 M, concentration(unknown compound) 1 mg/ml, concentration(16alpha-Hydroxyprogesterone) 1e-06 to 4e-05 M, concentration(UDPglucuronate) 0.005 M, Vmax 3e-11 ± 3.333e-14 mol s^-1 g^-1
  16alpha-Hydroxyprogesterone + UDPglucuronate => 16alpha-Hydroxyprogesterone glucuronide + UDP; rate law Michaelis-Menten; recombinant; pH 7.4, 37 °C; concentration(UDPglucuronate) 0.005 M, concentration(unknown compound) 0.6 mg/ml, Km(16alpha-Hydroxyprogesterone) 3e-06 ± 2e-08 M, concentration(16alpha-Hydroxyprogesterone) 1e-06 to 4e-05 M, Vmax 2.45e-10 ± 5e-13 mol s^-1 g^-1